A biochemical reaction

Equation
3,22-Dioxochol-4-en-24-oyl-CoA + CoA <=> 3-Oxopregnene-20-carboxyl-CoA + Acetyl-CoA

Compounds
* CoA (C00010, C21H36N7O16P3S)
* Acetyl-CoA (C00024, C23H38N7O17P3S)
* 3,22-Dioxochol-4-en-24-oyl-CoA (C23016, C45H68N7O19P3S)
* 3-Oxopregnene-20-carboxyl-CoA (C23017, C43H66N7O18P3S)

Pathways
* Steroid degradation (map00984)
* Microbial metabolism in diverse environments (map01120)

This reaction is 3-oxopregnene-20-carboxyl-CoA:acetyl-CoA C-acyltransferase.
KEGG reaction R13471

Enzymes
* acetyl-CoA C-acyltransferase (EC 2.3.1.16)

Orthologs
* acetyl-CoA acyltransferase (fadA, fadI, K00632): E. coli fadI, fadA

References
* Schaefer CM et al. FadA5 a thiolase from Mycobacterium tuberculosis: a steroid-binding pocket  reveals the potential for drug development against tuberculosis. Structure 23:21-33 (2015) PMID:25482540
* Nesbitt NM et al. A thiolase of Mycobacterium tuberculosis is required for virulence and production of androstenedione and androstadienedione from cholesterol. Infect Immun 78:275-82 (2010) PMID:19822655
